Possible Homo sapiens genes, matched automatically to the figure's text: CAT, BID, CIT

Paper: PMC7976506
Pathway figure: Targeting the AnxA1/Fpr2/ALX pathway regulates neutrophil function, promoting thromboinflammation resolution in sickle cell disease
